Relations of Homo sapiens MIR340 in Comparative Toxicogenomics Database, through Pathway Commons

MIR340 is affected by 2,3,7,8-tetrachlorodibenzodioxine [PMID 30096437]; Carbon [PMID 26068961]; Resveratrol [PMID 20637737]; biphenyl-4-amine [PMID 24857880]; crocidolite asbestos [PMID 32311379]; hydrogen peroxide [PMID 26339600]; rifampicin [PMID 24552687].